Ortholog: Xaa-Pro aminopeptidase
KEGG ortholog K01262
Symbol: pepP
EC: 3.4.11.9

[Diseases]
* Nephronophthisis (H00537)

[Functional classification]
* KEGG Orthology (KO) > Brite Hierarchies > Protein families: metabolism > Peptidases and inhibitors
* Enzymes > 3. Hydrolases > 3.4  Acting on peptide bonds (peptidases) > 3.4.11  Aminopeptidases > 3.4.11.9  Xaa-Pro aminopeptidase
* Peptidases and inhibitors > Metallo peptidases > Family M24

[Genes in model organisms]
* Homo sapiens (human): XPNPEP3, XPNPEP1
* Mus musculus (house mouse): Xpnpep1, Xpnpep3
* Drosophila melanogaster (fruit fly): CG32454, CG6225, ApepP, CG9581
* Caenorhabditis elegans (nematode): icpp-55, app-1
* Saccharomyces cerevisiae (budding yeast): FRA1
* Arabidopsis thaliana (thale cress): AT1G09300, AT3G05350, APP1
* Escherichia coli K-12 MG1655: pepP
* Bacillus subtilis subsp. subtilis 168: yqhT
* Rattus norvegicus (rat): Xpnpep1, Xpnpep3
* Danio rerio (zebrafish): xpnpep1, xpnpep3
* Schizosaccharomyces pombe (fission yeast): fra1
* Oryza sativa japonica (Japanese rice): 4341769, 4342685, 4350665, 4350667, 4352534
* Pseudomonas aeruginosa PAO1: pepP
* Synechocystis sp. PCC 6803: pepP

[Cross-references]
* COG: COG0006
* GO: 0004177

[References]
* Kulkarni GV and Deobagkar DD. A cytosolic form of aminopeptidase P from Drosophila melanogaster: molecular cloning and characterization. J Biochem 131:445-52 (2002) doi:10.1093/oxfordjournals.jbchem.a003120
* Wilce MC et al. Structure and mechanism of a proline-specific aminopeptidase from Escherichia coli. Proc Natl Acad Sci U S A 95:3472-7 (1998) PMID:9520390
* Bai JP. Distribution of brush-border membrane peptidases along the rat intestine. Pharm Res 11:897-900 (1994) PMID:7937532
